Pathway: L-histidine biosynthesis
Organism: Buchnera aphidicola subsp. Acyrthosiphon pisum (strain 5A)

Class: Amino-acid biosynthesis

Sub-pathway: L-histidine from 5-phospho-alpha-D-ribose 1-diphosphate
Step 1 of 9: ATP phosphoribosyltransferase, gene hisG (BUAP5A_097), UniProt B8D8Q1, EC 2.4.2.17
  1-(5-phospho-beta-D-ribosyl)-ATP + diphosphate = 5-phospho-alpha-D-ribose 1-diphosphate + ATP [RHEA:18473]
  Cofactors: Mg(2+)
  Regulation: Feedback inhibited by histidine.
  Location: Cytoplasm
  Evidence for the pathway: by sequence model
Step 4 of 9: 1-(5-phosphoribosyl)-5-[(5-phosphoribosylamino)methylideneamino] imidazole-4-carboxamide isomerase, gene hisA (BUAP5A_102), UniProt B8D8Q6, EC 5.3.1.16
  1-(5-phospho-beta-D-ribosyl)-5-[(5-phospho-beta-D-ribosylamino)methylideneamino]imidazole-4-carboxamide = 5-[(5-phospho-1-deoxy-D-ribulos-1-ylimino)methylamino]-1-(5-phospho-beta-D-ribosyl)imidazole-4-carboxamide [RHEA:15469]
  Location: Cytoplasm
  Evidence for the pathway: by sequence model
Step 6 of 9: Histidine biosynthesis bifunctional protein HisB, gene hisB (BUAP5A_100), UniProt B8D8Q4, EC 3.1.3.15, 4.2.1.19
  D-erythro-1-(imidazol-4-yl)glycerol 3-phosphate = 3-(imidazol-4-yl)-2-oxopropyl phosphate + H2O [RHEA:11040]
  L-histidinol phosphate + H2O = L-histidinol + phosphate [RHEA:14465]
  Cofactors: Mg(2+), Zn(2+)
  Location: Cytoplasm
  Evidence for the pathway: by sequence model
Step 7 of 9: Histidinol-phosphate aminotransferase, gene hisC (BUAP5A_099), UniProt B8D8Q3, EC 2.6.1.9
  L-histidinol phosphate + 2-oxoglutarate = 3-(imidazol-4-yl)-2-oxopropyl phosphate + L-glutamate [RHEA:23744]
  Cofactors: pyridoxal 5'-phosphate
  Evidence for the pathway: by sequence model
Step 8 of 9: Histidine biosynthesis bifunctional protein HisB, gene hisB (BUAP5A_100), UniProt B8D8Q4, EC 3.1.3.15, 4.2.1.19
  D-erythro-1-(imidazol-4-yl)glycerol 3-phosphate = 3-(imidazol-4-yl)-2-oxopropyl phosphate + H2O [RHEA:11040]
  L-histidinol phosphate + H2O = L-histidinol + phosphate [RHEA:14465]
  Cofactors: Mg(2+), Zn(2+)
  Location: Cytoplasm
  Evidence for the pathway: by sequence model
